# TFDP3 (transcription factor Dp family member 3)

Organism: Homo sapiens
Source: CollecTRI
Content: signed transcription factor to target gene interactions collected from curated and text-mined resources

Activated targets (1):
- MAP1LC3B (microtubule associated protein 1 light chain 3 beta): TRRUST; PMID 22482402

Repressed targets (5):
- E2F4 (E2F transcription factor 4): GOA; PMID 17062573
- E2F3 (E2F transcription factor 3): GOA; PMID 17062573
- E2F1 (E2F transcription factor 1): GOA, TRRUST; PMID 17062573, 23212661
- E2F5 (E2F transcription factor 5): GOA; PMID 17062573
- ARHGEF15 (Rho guanine nucleotide exchange factor 15): ExTRI (sign from the factor's usual mode); PMID 15681052
